A drug

Efficacy
* Antitoxin, Immunizing agent (passive)

The drug described above: Antivenin (Micrurus fulvius) (USP)
KEGG drug D02962

Cross-references
* PubChem: 17397119
